Curated chemical-gene interactions, Comparative Toxicogenomics Database
Organism: Caenorhabditis elegans

Effects on cell and tissue processes:
- the compound inhibits the reaction [glyceryl 2-arachidonate results in decreased forward locomotion], in Body Regions (PMID 30886012)
- the compound results in decreased response to organic substance, in Body Regions (PMID 30886012)

Compound: 2-aminoethoxydiphenyl borate (MeSH C109986)
